# BRCA2 mutation
KEGG variant 675v1, Homo sapiens
Type: Loss of function
Gene: BRCA2  breast cancer type 2 susceptibility protein isoform 1

[Variations]
* mutations; OmimVar: 600185

[Networks]
* Double-strand break repair (nt06506)
* Interstrand crosslink repair (nt06508)

[Diseases]
* Pancreatic cancer (H00019)
* Breast cancer (H00031)
* Fanconi anemia (H00238)
* Familial breast-ovarian cancer (H02531)

[References]
* Wooster R et al. Identification of the breast cancer susceptibility gene BRCA2. Nature 378:789-92 (1995) PMID:8524414
* Casilli F et al. The contribution of germline rearrangements to the spectrum of BRCA2 mutations. J Med Genet 43:e49 (2006) doi:10.1136/jmg.2005.040212
